Ortholog: IclR family transcriptional regulator, negative regulator of allantoin and glyoxylate utilization operons
KEGG ortholog K10973
Symbol: allR

[Functional classification]
  KEGG Orthology (KO) > Brite Hierarchies > Protein families: genetic information processing > Transcription factors
  Transcription factors > Prokaryotic type > Helix-turn-helix > IclR family

[Genes in model organisms]
  Escherichia coli K-12 MG1655: allR

[Cross-references]
  COG: COG1414

[References]
  Rintoul MR et al. Regulation of the Escherichia coli allantoin regulon: coordinated function of the repressor AllR and the activator AllS. J Mol Biol 324:599-610 (2002) PMID:12460564
